exorh (ZFIN:ZDB-GENE-991229-12)
GO-CAM causal activity model. Organism: Danio rerio.

Annotated activities:
- exorh has G protein-coupled photoreceptor activity [PMID 21416149]
- exorh acts causally upstream of or within response to light stimulus [PMID 16497800]
- exorh acts causally upstream of or within not circadian rhythm [PMID 16497800]
- exorh acts causally upstream of or within absorption of visible light [PMID 21416149]
- exorh acts causally upstream of or within circadian regulation of gene expression [PMID 18597743]
- exorh has photoreceptor activity [PMID 27811293]
- exorh has retinal binding [PMID 27811293]